A KEGG ortholog group

Functional classification:
- KEGG Orthology (KO) > Brite Hierarchies > Protein families: genetic information processing > Transcription factors
- Transcription factors > Prokaryotic type > Helix-turn-helix > LacI family

This ortholog is LacI family transcriptional regulator, galactose operon repressor.
KEGG ortholog K02529
Symbol: galR

Genes in model organisms:
- Escherichia coli K-12 MG1655: galS, galR, xylR, rbsR
- Bacillus subtilis subsp. subtilis 168: ccpA, msmR, ganR, rbsR
- Pseudomonas aeruginosa PAO1: rbsR

Cross-references:
- COG: COG1609

References:
- von Wilcken-Bergmann B and Muller-Hill B. Sequence of galR gene indicates a common evolutionary origin of lac and gal repressor in Escherichia coli. Proc Natl Acad Sci U S A 79:2427-31 (1982) PMID:6283521
- Henkin TM et al. Catabolite repression of alpha-amylase gene expression in Bacillus subtilis involves a trans-acting gene product homologous to the Escherichia coli lacl and  galR repressors. Mol Microbiol 5:575-84 (1991) PMID:1904524
